Glyoxylate and Dicarboxylate Metabolism in Mus musculus
Subsystem of iMM1415, a genome-scale metabolic model of Mus musculus. It holds 14 reactions and 29 genes.

reaction | equation | compartment | EC | gene rule | PMID
Glycolate dehydrogenase (NADP) | Glyoxylate + H+ + NADPH -> Glycolate C2H3O3 + NADP+ | cytosol | 1.1.1.79 | Grhpr | -
Glycolate dehydrogenase (NADP), mitochondrial | Glyoxylate + H+ + NADPH -> Glycolate C2H3O3 + NADP+ | mitochondria | 1.1.1.79 | - | -
(S)-2-hydroxy-acid oxidase | Glycolate C2H3O3 + O2 -> Glyoxylate + Hydrogen peroxide | peroxisome/glyoxysome | 1.1.3.15 | Hao2 or Hao1 or Hao2 | -
Glyoxylate oxidase, peroxisomal | Glyoxylate + H2O + O2 -> Hydrogen peroxide + H+ + Oxalate | peroxisome/glyoxysome | 1.2.3.5 | Hao1 or Hao2 or Hao2 | -
Hydroxypyruvate reductase (NADH) | H+ + Hydroxypyruvate + NADH -> (S)-Glycerate + NAD+ | cytosol | - | Ldhc or Ldhd or Ldhb or 160287 or (Ldhb and Ldha) or Ldhal6b or Ldha or Ldhd or Ldhc | -
Hydroxypyruvate reductase (NADPH) | H+ + Hydroxypyruvate + NADPH -> (R)-Glycerate + NADP+ | cytosol | 1.1.1.79, 1.1.1.81 | Grhpr | -
Glycerate kinase | ATP C10H12N5O13P3 + (R)-Glycerate -> D-Glycerate 2-phosphate + ADP C10H12N5O10P2 + H+ | cytosol | 2.7.1.31, 2.7.1.165 | - | -
Hydroxypyruvate decarboxylase | H+ + Hydroxypyruvate -> CO2 + Glycolaldehyde | cytosol | 4.1.1.40 | - | -
D-Fructose 1-phosphate D-glyceraldehyde-3-phosphate-lyase | D-Xylulose 1-phosphate <-> Dihydroxyacetone phosphate + Glycolaldehyde | cytosol | 4.1.2.19 | Aldoa or Aldob or Aldoa or Aldoc or Aldoa | -
Glycolaldehyde dehydrogenase | Glycolaldehyde + H2O + NAD+ -> Glycolate C2H3O3 + 2 H+ + NADH | cytosol | 1.2.1.21 | Aldh3a1 or Aldh9a1 or Aldh1a2 or Aldh3a2 or 222 or Aldh1a2 or Aldh3b1 or Aldh1a1 or Aldh1a2 or Aldh7a1 or Aldh1a3 | -
Hydroxypyruvate decarboxylase, mitochondria | H+ + Hydroxypyruvate -> CO2 + Glycolaldehyde | mitochondria | 4.1.1.40 | - | -
Glycolaldehyde dehydrogenase, mitochondrial | Glycolaldehyde + H2O + NAD+ -> Glycolate C2H3O3 + 2 H+ + NADH | mitochondria | 1.2.1.21 | Aldh6a1 or Aldh5a1 or Aldh4a1 or Aldh18a1 or Aldh2 or Aldh5a1 or Aldh1b1 or Aldh4a1 | -
Ketohexokinase (D-xylulose) | ATP C10H12N5O13P3 + D-Xylulose -> ADP C10H12N5O10P2 + H+ + D-Xylulose 1-phosphate | cytosol | - | Khk or Khk | -
Phosphoglycolate phosphatase | 2-Phosphoglycolate + H2O -> Glycolate C2H3O3 + Phosphate | cytosol | 3.1.3.18 | 5240 | -

Genes: Aldoa, Aldob, Aldoc, Aldh3a1, Aldh9a1, Aldh1a2, Aldh3a2, 222, Aldh3b1, Aldh1a1, Aldh7a1, Aldh1a3, Aldh6a1, Aldh5a1, Aldh4a1, Aldh18a1, Aldh2, Aldh1b1, Hao1, Hao2, Grhpr, Ldhc, Ldhd, Ldhb, 160287, Ldha, Ldhal6b, Khk, 5240